Organism: Corynebacterium diphtheriae (strain ATCC 700971 / NCTC 13129 / Biotype gravis)

Sub-pathway: (S)-lactate from pyruvate
Step 1 of 1: L-lactate dehydrogenase, gene ldh (DIP2255), UniProt P62050, EC 1.1.1.27
  (S)-lactate + NAD(+) = pyruvate + NADH + H(+) [RHEA:23444]
  Regulation: Allosterically activated by fructose 1,6-bisphosphate (FBP).
  Location: Cytoplasm
  Function: Catalyzes the conversion of lactate to pyruvate.
  Evidence for the pathway: by sequence model

Pathway: pyruvate fermentation to lactate (fermentation) in Corynebacterium diphtheriae (strain ATCC 700971 / NCTC 13129 / Biotype gravis).
